arrS
Escherichia coli K-12 MG1655, RegulonDB 14.5

Location: 3657985-3658054, reverse strand
Promoter sequences: the transcription start is the capital letter

Genes in order:
1. arrS (b4704): small regulatory RNA ArrS

Transcription units:
- arrS, from promoter arrSp (sigma70), start 0 from arrS, sequence caagaataagttatcaataaccagtttgtgatctctgaagaatattactaaagttaaaatGtaatccgatttaaatatcga. Strong evidence, PMID 21501346.
- arrS, from promoter arrSp2 (sigma38), start 0 from arrS, sequence caagaataagttatcaataaccagtttgtgatctctgaagaatattactaaagttaaaatGtaatccgatttaaatatcga. Strong evidence, PMID 21501346.
